Enzyme: 2-hydroxybiphenyl 3-monooxygenase
EC 1.14.13.44
Class: Oxidoreductases > Acting on paired donors, with incorporation or reduction of molecular oxygen > With NADH or NADPH as one donor, and incorporation of one atom of oxygen into the other donor
Systematic name: 2-hydroxybiphenyl,NADH:oxygen oxidoreductase (3-hydroxylating)

Reaction
  2-hydroxybiphenyl + NADH + H+ + O2 = 2,3-dihydroxybiphenyl + NAD+ + H2O

Reactions in KEGG
  2-Hydroxybiphenyl + Oxygen + NADH + H+ <=> Biphenyl-2,3-diol + NAD+ + H2O (R03964)

Substrates
  2-hydroxybiphenyl; NADH; H+; O2

Products
  2,3-dihydroxybiphenyl; NAD+; H2O

Comment
  Also converts 2,2'-dihydroxybiphenyl into 2,2',3-trihydroxy-biphenyl.

History
  EC 1.14.13.44 created 1992

References
  Kohler HP et al. Degradation of 2-hydroxybiphenyl and 2,2'-dihydroxybiphenyl by Pseudomonas sp. strain HBP1. Appl Environ Microbiol 54:2683-8 (1988) PMID:3214154
